A human disease entry

[Genes]
* (PXE) ABCC6 (ATP binding cassette subfamily C member 6)
* (PXE) XYLT1 (xylosyltransferase 1)
* (PXE) XYLT2 (xylosyltransferase 2)
* (PXE-like) GGCX (gamma-glutamyl carboxylase)

[Pathways]
* ABC transporters (hsa02010)

The disease described above: Pseudoxanthoma elasticum
KEGG disease H00560
Category: Congenital malformation

Pseudoxanthoma elasticum (PXE) is a multisystem genetic disorder characterized by aberrant mineralization of elastic fibers in connective tissue affecting the skin, eyes and the arterial blood vessels. The mutated gene is identified as ABCC6, an ATP-binding cassette transporter. Recently, mutations in the GGCX gene in a family with PXE-like phenotypes have been reported.

[Subgroups]
* Pseudoxanthoma elasticum, forme fruste
* Pseudoxanthoma elasticum-like disorder with multiple coagulation factor deficiency

[Classification]
* Human diseases in ICD-11 classification > 14 Diseases of the skin > Genetic or developmental disorders affecting the skin > Genetic disorders affecting dermal collagen, elastin or other matrix proteins > EC40  Pseudoxanthoma elasticum

[Cross-references]
* ICD-11: EC40
* MeSH: D011561
* OMIM: 264800 177850 610842

[References]
* Li Q et al. Pseudoxanthoma elasticum: clinical phenotypes, molecular genetics and putative pathomechanisms. Exp Dermatol 18:1-11 (2009) doi:10.1111/j.1600-0625.2008.00795.x
* Bergen AA et al. ABCC6 and pseudoxanthoma elasticum. Pflugers Arch 453:685-91 (2007) PMID:16604369 [ABCC6]
* Schon S et al. Polymorphisms in the xylosyltransferase genes cause higher serum XT-I activity in patients with pseudoxanthoma elasticum (PXE) and are involved in a severe disease course. J Med Genet 43:745-9 (2006) PMID:16571645 [XYLT1, XYLT2]
* Li Q et al. Co-existent pseudoxanthoma elasticum and vitamin K-dependent coagulation factor deficiency: compound heterozygosity for mutations in the GGCX gene. Am J Pathol 174:534-40 (2009) PMID:19116367 [GGCX]
* Aessopos A et al. Elastic tissue abnormalities resembling pseudoxanthoma elasticum in beta thalassemia and the sickling syndromes. Blood 99:30-5 (2002) doi:10.1182/blood.V99.1.30
